phosphatidylcholine 1-acylhydrolase
KEGG reaction R01314

[Equation]
Phosphatidylcholine + H2O <=> 2-Acyl-sn-glycero-3-phosphocholine + Carboxylate

[Compounds]
- H2O (C00001, H2O)
- Carboxylate (C00060, CO2R)
- Phosphatidylcholine (C00157, C10H18NO8PR2)
- 2-Acyl-sn-glycero-3-phosphocholine (C04233, C9H20NO7PR)

[Substrate-product pairs]
- Carboxylate / Phosphatidylcholine (RC00020)
- Phosphatidylcholine / 2-Acyl-sn-glycero-3-phosphocholine (RC00041)

[Enzymes]
- phospholipase A1 (EC 3.1.1.32)

[Cross-references]
- RHEA: 18692
